lorlatinib-resistant ALK mutants

Organism: Homo sapiens
Source: Reactome R-HSA-9717329

Lorlatinib is a third generation tyrosine kinase inhibitor with effectiveness against ALK and ROS rearranged cancers. This pathway describes ALK mutants that are resistant to inhibition by lorlatinib (Yoda et al, 2018; Takahashi et al, 2020; reviewed in Della Corte et al, 2018; Lin et al, 2017; Facchinietti et al, 2016).
References, PMID: 29455642, 31943796, 28122866, 27413712, 29650534

Parent pathway: Drug resistance of ALK mutants

Steps:

Reaction 1: lorlatinib-resistant ALK mutants don't bind lorlatinib
Failed reaction: it does not take place, and no products form. Normal inputs: lorlatinib [cytosol] + lorlatinib-resistant ALK mutants [plasma membrane]
The following ALK mutants are resistant to inhibition by lorlatinib:
ALK I1171N: Ouseph et al, 2019
ALK I1171S: Takahashi et al, 2020
ALK L1196M: Yoda et al, 2018
ALK L1198F: Yoda et al, 2018
ALK G1202R: Kougioumtzi et al, 2019
ALK G1269A: Kougioumtzi et al, 2019; Takahashi et al, 2020; Yoda et al, 2018
Where:
  lorlatinib = lorlatinib [Guide to Pharmacology:7476]
  lorlatinib-resistant ALK mutants = any of ALK I1171N dimer, ALK I1171S dimer, ALK L1196M dimer, ALK L1198F dimer, ALK G1202R dimer, ALK G1269A dimer
  ALK I1171N dimer = complex of 2 ALK I1171N
  ALK I1171S dimer = complex of 2 ALK I1171S
  ALK L1196M dimer = complex of 2 ALK L1196M
  ALK L1198F dimer = complex of 2 ALK L1198F
  ALK G1202R dimer = complex of 2 ALK G1202R
  ALK G1269A dimer = complex of 2 ALK G1269A
References, PMID: 31749991, 31943796, 29650534, 31616196

Members (1): ALK